A drug

Properties
- Formula: C9H6O2
- Exact mass: 146.0368
- Mol weight: 146.14

Efficacy
- Vascular protectant

Name of this drug: Coumarin (DCF)
KEGG drug D07751
Also called: Venalot mono (TN)

Comment
- Drug acting on the complex of varicose symptoms
- Same as: C05851

Cross-references
- CAS: 91-64-5
- PubChem: 51092043
- PDB-CCD: COU[PDBj]
- LigandBox: D07751
- NIKKAJI: J3.218B
